Lipopolysaccharides (part 1 of 46)
Homo sapiens, Comparative Toxicogenomics Database, MeSH D008070

Lipopolysaccharides results in increased expression of mRNA:
- ABCA1, ABCA12, ABCB5, ABTB2, ACHE, ACOD1, ACSL1, ACTN2, ADA, ADAM12, ADORA2A-AS1, ADORA2BP1, ADRA1B, AEN, AGKP1, AIM2, AIRE, AK4, AK4P3, AKR1B10, ALOXE3, AMPD3, ANKLE2, ANKRD1, ANKRD26P3, ANKRD33B, ANKRD34B, ANKRD37, APOBEC3A, APOL6, AQP9, ARHGAP15-AS1, ARHGAP24, ARHGAP31, ARHGAP31-AS1, ARL14, ARL5B, ARSJ, ASTL, ATP2B1, ATP2B1-AS1, AZIN2, B3GAT2, B4GALT5, BAALC, BAIAP2L1, BARX2, BATF2, BCL11A, BCL9L, BDKRB2, BHLHE40, BHLHE41, BLACE, BLVRA, BMP5, BMP6, BNIP5, BTG3, C10orf67, ZC3H11D, C12orf56, C1QL2, C1QTNF1, C2CD4A, C2CD4B, C2orf72, C3orf52, CA13, CA8, CACHD1, CACNG4, CALHM5, CAMK1G, CAPSL, CASC19, CASP5, CCDC181, CCDC184, CCDC194, CCDC85A, CCL15, CCL19, CCL22, CCL3L3, CCL4L2, CCL8, CCM2L, CCN1, CCN2, CCNA1, CCR4, CD44, CD44-AS1, CD48, CD5, CD70, CD80, CD83, CD86, CDC20B, CDC42EP5, CDH16, CDH2, CFAP46, CFAP95-DT, CFH, CFLAR, CFLAR-AS1, CGAS, CGN, CH25H, CHAC1, CHI3L2, CHRDL1, CHST2, CHST7, CIBAR1-DT, CIITA, CKB, CKS1BP1, CLCF1, CLDN1, CLDN16, CLEC2D, CLEC4E, CLIC6, CMPK2, CNKSR3, COL5A3, COL8A1, COLCA1, CPXM1, CR1L, CREB5, CRIM1, CRIM1-DT, CSAG3, CSF1, CSF3, CSRP2, CTPS1, CTSE, CX3CL1, CXCL12, CXCL13, CXCL6, CYLD, CYP26B1, CYP3A5 (PMID 35811015)
- CYP7A1, CYP7B1, DACT3, DDIT4, DDIT4-AS1, DDX21, DDX60, DENND4A, DENND5A, DEPP1, DEUP1, DGKI, DHX58, DIRC1, DLL4, DNAI3, DNAJC19P5, DNMT3L, DOC2B, DRAM1, DSP, DTX3L, DTX4, DUOX1, DUOX2, DUSP1, DUSP16, DUSP2, DUSP29, DUSP5, DUSP8, DYRK3, EBF1, ECE1, EDARADD, EDN1, EFNA1, EFNA5, EGOT, EGR3, EHF, EID3, EIF5AP4, ELF3, ELF3-AS1, ELOVL7, EMP2, EMSLR, EMX1, ENTPD2, EPOP, EPS15P1, EPSTI1, ERC2, EREG, ERG, ERICD, ERVMER34-1, ETV3L, ETV7, ETV7-AS1, EVA1A, EXOC3L4, EZH2, F8A3, FAM177B, FAM241A, FAM27B, FAM95C, FAS, FAT2, FBXO39, FENDRR, FERMT1, FGF10, FGF10-AS1, FGF18, FJX1, FKBP1BP1, FKBP5, FKTN, FLVCR2, FNDC1, FNDC5, FOSL1, FOSL1P1, FOXF1, FOXG1, FRMD1, FRMD7, FSD1L, FSTL3, FUNDC2P4, FXYD6, GAL3ST2, GATA5, GATA6, GBA3, GBP1, GBP1P1, GBP2, GBP4, GBP5, GBP6, GBP7, GBX1, GCGR, GCH1, GCKR, GCNT4, GFPT2, GIMAP5, GIMAP8, GJB2, GNG4, GNGT1, GNL3LP1, GP1BA, GP5, GPR132, GPR157, GPR25, GPR31, GPR37L1, GPRC5A, GPRC5B, GRAMD1A, TAMALIN, GRIA3, GUCY1A1, GUCY1A2, GUCY1B1, HAND1, HAPLN3, HCAR2, HCAR3, HCG4B, HCK, HCN4, HEATR9, HELZ2, HEPHL1, HERC5, HERC6, HES4, HEY1, HHIP, HHIP-AS1, HHLA2, HIC1 (PMID 35811015)
- HIF1A-AS1, HIVEP2, HLA-DQA2, HLA-J, HMGB1P3, HMGN2P46, HMSD, HNRNPCP4, HOXB9, HOXD10, HOXD11, HS3ST3A1, HS3ST3B1, HS3ST5, HUWE1, ICAM4, IER3, IER3-AS1, IER5, IFI27, IFI44, IFI44L, IFIH1, IFIT1P1, IFIT5, IFNL1, IGFBP3, IGSF11, IGSF3, IKBKE-AS1, IKZF2, IKZF3, IL15, IL15RA, IL17REL, IL18RAP, IL1RAP, IL20, IL24, IL2RA, IL33, IL36RN, IL4I1, IL6-AS1, IL7, IL7R, INHBA, INO80-AS1, INSIG1, IRF1, IRF4, IRF7, IRF8, IRF9, IRX6, ISG20, ITGA6, ITGB8, JADE2, KCNA3, KCND3, KCNG3, KCNK15, KCNK5, KCNN2, KCNN3, KCNQ4, KCNS2, KCNV1, KDM6A, KDM6B, KLF5, KNOP1P1, KREMEN2, KRT17, KRT8P31, KRTAP5-AS1, KYNU, LAD1, LAMP3, LBHD2, LDLRAD3, LGMN, LHFPL6, LHX2, LHX4, LIF, LIFR, LINC00158, LINC00477, LINC00511, LINC00632, LINC00973, LINC01093, LINC01181, LINC01198, LINC01215, LINC01283, LINC01539, LINC01588, LINC01619, LINC01686, LINC02015, LINC02132, LINC02154, LINC02198, LINC02202, LINC02384, LINC02392, LINC02416, LINC02541, LINC02605, LINC02757, LINC02865, LRFN5, LRIG1, LRP1B, LRRC15, LRRC32, LRRC38, LRRN1, LRRN3, LRRTM3, LUM, LYN, CFAP91, MACC1, MAGEB1, MAK, MAMLD1, MAP1B, MAP2K3, MAP3K5, MAP3K5-AS1, MAP3K8, MAPK10, MARCO, MARK1, MAS1, MB21D2, MCAM, MCF2L2, MCOLN2, MEIS2, MEOX2, MEP1A, MET, MFSD2A, MGAM, MGAT4C (PMID 35811015)
- MGLL, MIR132, MIR155HG, MIR17HG, MIR3142HG, MIR3150BHG, MIR34AHG, MIR3945HG, MIR7111, MIR7976, MIR9-1HG, MKRN4P, MLIP, MLLT6, MMP10, MMP2-AS1, MMP3, MOB3C, MPZL1, MREG, MROCKI, MRPS24, MSC, MT1M, MT2A, MTCO1P4, MUC13, MX2, MYB, MYC, MYH11, MYO10, N4BP2L1, NAMPTP1, NAP1L4P1, NAV2, NAV3, NBPF19, NCCRP1, NCOA7, NDNF, NDUFB4P11, NECAB1, NECTIN2, NECTIN3, NEDD4L, NEFM, NEMP1, NEU4, NEURL3, NEXN, NFAT5, NFE2L3, NFKBIZ, NGF, NHLH2, NHSL2, NINJ1, NIPAL4, NKX2-2, NKX2-8, NKX3-1, NLGN4Y, NMRAL2P, NOCT, NOD2, NOLC1, NOP16, NPTX2, NR0B1, NR4A1, NR4A2, NR4A3, NR6A1, NRAP, NREP-AS1, NRG1, NRG2, NRIR, NRP2, NTN1, NUDT11, NUDT9P1, OAS2, OAS3, OFCC1, OGFRL1, OLFM2, OTUD1, OXTR, P2RX7, P3H2, P3H2-AS1, PAK3, PARP14, PARP9, PAWR, PAX5, PAX6, PBX4, PCDH17, PCGF5, PDCD1, PDE10A, PDE5A, PDE8A, PDGFB, PDSS1, PDZD2, PEAK1, PELI1, PERP, PGCKA1, PGLYRP2, PHF24, PI3, PIK3AP1, PIM2, PIM3, PKIG, PLAT, PLD6, PLEK, PLEKHA4, PLEKHG6, PLK3, PLS3, PLSCR1, PLSCR2, PMAIP1, PML, PNPT1, POPDC2, POU2AF3, PP2D1, PPM1K, PPP3CC, PPP4R4, PRAL, PRR18, PRR20G, PRRX1, PSTPIP2, PTGER2, PTGES3P1, PTGFR, PTGIR, PTPRK, PTX3, PVR (PMID 35811015)
- PXDC1, RANBP3L, RAP2C, RAP2CP1, RARRES1, RASGEF1B, RASGRP1, RASL11A, RASSF6, RBM17, RCN1, RCN1P2, REC8, RFLNA, RFTN1, RGPD1, RGPD2, RGS16, RGS20, RGS7BP, RHCG, RHOF, RIMS4, RIPK2, RN7SKP26, RN7SL124P, RN7SL326P, RN7SL470P, RN7SL559P, RN7SL751P, RNA5SP268, RND1, RNF144B, RNF19B, RNU6-1316P, RNU6-37P, RNU6-638P, RNU7-40P, RNU7-45P, RNVU1-32, ROBO1, ROR1-AS1, RORA, RORB, ROS1, RPA4, RPL10P7, RPL23AP93, RPL7P50, RPS26P21, RPS2P36, RRAD, RSAD2, RTL9, RUNX1T1, S1PR3, SALL1, SAMD9, SAMD9L, SAT1, SBSN, SCAT8, SCN1B, SDC4, SEMA3A, SEMA3C, SEMA3D, SEPTIN9-DT, SERF1A, SERPINA2, SERPINA6, SERPINA9, SERPINB4, SERPINB7, SERPINB9P1, SERPINE2, SGK1, SH2D3A, SH3GL2, SHH, SHISA3, SHISA9, SHROOM3, SIK1, SIM1, SIX4, SLAMF1, SLAMF7, SLC13A3, SLC16A9, SLC1A2, SLC22A1, SLC22A23, SLC25A28, SLC2A4, SLC2A6, SLC35D3, SLC35F1, SLC39A14, SLC41A2, SLC43A2, SLC5A4, SLC7A11, SLC7A11-AS1, SLC7A2, SLC9A2, SLCO3A1, SLCO5A1, SMAD1, SMIM38, SNAP25, SNHG15, SNN, SNORD11, SNORD20, SNORD3B-2, SNORD63, SNORD72, SNORD93, SNX18P3, SOCS1, SOX7, SP110, SP8, SPAG9, SPRR2D, SPSB4, SRC, SRSF12, SSTR2, ST7-AS1, STARD4, STAT2, STAT4, STAT5A, STEAP4, STK26, STX11, SUGT1P1, SYNGR3, SYT16, SYT4, SYTL3, TAC3, TACR1, TAF4B, TAL2, TAP1, TBC1D10A, TBILA (PMID 35811015)
- TBX3, TC2N, TCF3P1, TCF7, TCIM, TDRD7, TENM3-AS1, TFAP2A, TFPI2, TIAM2, TJP2, TLCD3A, TLE1P1, TMCC2, TMEFF1, TMEM140, TMEM171, TMEM217, TMEM47, TMEM88, TMPRSS6, TNC, TNFAIP2, TNFAIP8, TNFRSF10B, TNFRSF18, TNFRSF9, TNFSF10, TNFSF15, TNFSF8, TNFSF9, TNIP1, TNIP3, TP53INP2, TP63, TRAF1, TRIM22, TRIM25, TRIM31, TRIM36, TRIM5, TRIM69, TRIP10, TRMT61A, TRPA1, TSLP, TTBK1, TTYH2, TUBB2A, TUBB2B, POLR1F, TYMP, UBE2E1-AS1, UBE2E2-DT, UNC5C, UPB1, UPK2, USP12, USP12-DT, USP12PX, USP12PY, VASH2, VEGFC, VGLL2, VSNL1, VTRNA1-1, WARS1, WNT1, WNT11, WNT4, WNT5A, WNT5A-AS1, WT1, WT1-AS, WTAP, XAF1, XIRP1, ZBTB10, ZBTB32, ZC3H12C, ZC3HAV1, ZNF295-AS1, ZNF300P1, ZNFX1 (PMID 35811015)
- CCR2, CDH1, EPHB2, EWSR1, FXYD5, GNRH1, HGF, HPSE, HRAS, HTATIP2, IGF1, ITGA7, ITGB3, KISS1, KISS1R, KRAS, MDM2, METAP2, MGAT5, MMP11, MMP13, MPO, MTA1, MYCL, NF2, NME1, NME4, PNN, PTEN, RPSA, SET, SMAD2, SMAD4, TIMP2, MT-TS1 (PMID 35953652)
- ANKRD22, BTBD19, CD177, CD274, CLEC4D, CLIC4, COXFA4L3, CRISP3, DNAAF1, G0S2, GPR84, IL1RN, IRAK2, IRAK3, MARCHF3, MARCKS, ORM1, OSM, PLAU, SGPP2, SOCS3, TIFA (PMID 18192897)
- CYBA, FCER1G, FCGR2A, FCGR2B, FCGR2C, FCGR3A, IL10RA, IL18BP, IL18R1, IL32, IL4R, LTA, MRPL50, NDUFV2, TNFAIP1, TNFSF11, TNFSF13, TNFSF13B, TRAF2, TRAF3IP2 (PMID 31059760)
- BCL2A1, CCL20, CXCL10, EHD1, GADD45B, IFIT1, IFIT2, IFIT3, IFITM1, IL1A, ISG15, MX1, OASL, TNFAIP6 (PMID 15860229)
- ARAP2, EPS15, ETV3, NCOA2, POU2F1, PPP2R5C, PSD3 (PMID 21370964)
- CXCL1, CXCL11, CXCL14, CXCL3, CXCL5, LTB (PMID 19428942)
- AQP3, CYTIP, MXD1, NAMPT, SLC2A3 (PMID 21362464)
- BCL2, BCL2L1, BCL3, CSF2RA, SOCS2 (PMID 25725100)
- CCL18, CCR5, CD163, CLEC10A, IRF5 (PMID 26918785)
- CXCL8, ICAM1, IL10, IL1B, TNF (PMID 10328874)
- AGER, NLRP3, S100A8, S100A9 (PMID 24747151)
- AR, CYP11A1, CYP17A1, CYP19A1 (PMID 36774801)
- GSTM1, GSTP1, GSTT1, HMOX1 (PMID 24001438)
- NFKB1, REL, RELB, STAT1 (PMID 23724058)
- ATF3, CCL1, IDO2 (PMID 27783115)
- CD40, SERPINE1, TLR4 (PMID 16317058)
- CYBB, NOX1, NOX4 (PMID 24835767)
- HMGCR, LDLR, SREBF2 (PMID 33677747)
- HRG, ID1, SPRY1 (PMID 26667767)
- MMP1, MMP8, MMP9 (PMID 18625914)
- AHR, CYP1A1 (PMID 24302727)
- CCL11, CCL5 (PMID 15460210)
- CCR7, IL36G (PMID 21135123)
- CEBPB, SP1 (PMID 21911040)
- COL1A2, FN1 (PMID 34152691)
- EBI3, IL27 (PMID 30421605)
- GPX1, NFE2L2 (PMID 40010574)
- HBEGF, MUC5AC (PMID 18684396)
- IDO1, TDO2 (PMID 20884048)
- IL1R1, IL1R2 (PMID 21045076)
- IL2, IL4 (PMID 29128401)
- IL6, TGFB1 (PMID 11344824)
- LY96, TRAF6 (PMID 26037075)
- MMP7, PLAUR (PMID 11739494)
- NFKBIA, OLR1 (PMID 22124178)
- PF4, PPBP (PMID 15788441)
- PLA1A, PLA2G4A (PMID 20573295)
- ACKR3 (PMID 22180778)
- ADORA2A (PMID 16387843)
- AGTR1 (PMID 26862037)
- ALOX5 (PMID 21877189)
- AQP1 (PMID 24028651)
- BAG3 (PMID 22020323)
- BDKRB1 (PMID 29775649)
- BIRC3 (PMID 15454145)
- CALCA (PMID 20682585)
- CASP1 (PMID 28962083)
- CCL2 (PMID 12818967)
- CCL3 (PMID 12818968)
- CCL4 (PMID 14966191)
- CD14 (PMID 18180316)
- CRP (PMID 21584495)
- CSF2 (PMID 12604364)
- CXCL2 (PMID 10718115)
- CXCL9 (PMID 27496894)
- CXCR1 (PMID 14716737)
- CYP24A1 (PMID 38588969)
- CYP27B1 (PMID 16355272)
- DEFB4A (PMID 15893496)
- DEFB4A (PMID 19819163)
- DIO2 (PMID 16728495)
- EIF2AK2 (PMID 30794626)
- F3 (PMID 17141290)
- FGF7 (PMID 11842940)
- GPR55 (PMID 35608548)
- HAMP (PMID 21685415)
- HIF1A (PMID 20067761)
- HMGB1 (PMID 21617575)
- HRH1 (PMID 21255012)
- HSD17B7 (PMID 27663891)
- HSPA6 (PMID 22777745)
- IFNB1 (PMID 26861016)
- IFNG (PMID 10569698)
- IL12A (PMID 12470611)
- IL12B (PMID 11717198)
- IL18 (PMID 16100009)
- IL23A (PMID 15516327)
- JUN (PMID 21540303)
- LITAF (PMID 17408380)
- MAPK15 (PMID 36425765)
- MINK1 (PMID 34529319)
- MIR146A (PMID 24863965)
- MIR152 (PMID 32583487)
- MIR22 (PMID 32329368)
- MIR942 (PMID 30097701)
- MMP2 (PMID 32017913)
- MUC2 (PMID 26207629)
- MYD88 (PMID 20972769)
- NEAT1 (PMID 34687491)
- NFKB2 (PMID 22241084)
- NOS2 (PMID 20421217)
- NOS2 (PMID 15205115)
- OAS1 (PMID 27385120)
- PDE4B (PMID 21854221)
- PLA2G7 (PMID 21176638)
- PRDM1 (PMID 35781746)
- PTGER4 (PMID 30269738)
- PTGS1 (PMID 33149750)
- PTGS2 (PMID 11095985)
- RIGI (PMID 16303604)
- SELE (PMID 19426978)
- SERPINB2 (PMID 18289624)
- SERPINB9 (PMID 12177049)
- SFTPA1 (PMID 23567252)
- SLCO2B1 (PMID 38423481)
- SOD2 (PMID 10653605)
- SREBF1 (PMID 29751049)
- STS (PMID 31217279)
- TARDBP (PMID 25202836)
- TGFBI (PMID 27887929)
- TLR2 (PMID 16443229)
- TLR3 (PMID 15191912)
- TLR9 (PMID 22130863)
- TNFAIP3 (PMID 15451058)
- USP18 (PMID 33930521)
- VCAM1 (PMID 12615669)
- VEGFA (PMID 22087807)
- VIM (PMID 25069516)
- ZC3H12A (PMID 22196138)

Lipopolysaccharides results in decreased expression of mRNA:
- AATBC, LMTK1, ABCB9, ABHD10, ABHD17AP5, ABHD4, ABI3, ACACB, ACAD8, ACAP1, ACP6, ACSBG2, ACSS1, ADH5P4, ADRA1D, ADRA2B, ADRB2, AFAP1-AS1, AGFG2, AGGF1P2, AJAP1, AKNAD1, ALAD, ALDH3A2, ANGPT1, ANGPT4, ANK1, ANK3, ANKRD13D, ANKRD35, ANKRD44, ANKRD63, APBB1IP, ARHGAP11B, ARHGAP12, ARHGAP18, ARHGEF3, ARL11, ARL4C, ARMC2-AS1, ARPIN, ARRDC5, ATCAY, ATG4C, ATG9B, AURKA, B3GALNT1, B3GNT3, B3GNT8, B4GAT1, BAIAP2-DT, BBOX1, BBOX1-AS1, BEAN1-AS1, BLNK, BMP8B, C10orf95, C11orf21, C16orf54, C17orf113, C1GALT1C1L, C1orf220, CACFD1, CALHM2, CAMK2G, CAMSAP3, CAPN5, CAPRIN2, CARD10, CASS4, CBFA2T3, CBX8, CCDC112, CCDC121, CCDC125, CCDC134, CCDC170, CCDC171, CCDC190, CCDC9B, CCL28, CCR2, CD14, CD180, CD1D, CD244, CD28, CD300A, CD300LB, CD300LF, CD300LG, CD6, CD72, CD79B, CDCP1, CDH26, CDH3, CDK15, CDR2L, CEACAM21, CEBPA, CEBPA-DT, CEBPE, CEP250, CERNA1, CHST13, CHST6, CIROZ, CKLF-CMTM1, CLCN4, CLDN3, CMTM1, CNR1, COL21A1, CORO2A, CRACDL, CRB1, CROT, CRTC3-AS1, CSPG4, CTPS2, CUBNP2, CUX2, CX3CR1, CXADR, CYB5R5, CYP2T1P, CYSLTR1, CYSLTR2, DAB2, DACT1, DBN1, DCSTAMP, DDIT4L, DEF6, DEPTOR, DGAT2L7P, DGKG, DHRS4L1, DISC1, DISP2, DLEU2L, DLEU7, DLG3, DLG5-AS1, DLGAP1, DLX3, DLX4, DMRT2, DNAAF4 (PMID 35811015)
- DND1P1, DOCK8-AS1, DOK2, DOK3, DPF3, DRC10, DUSP7, DZIP1L, E2F2, E2F3P1, EDNRA, EEF1DP4, EEPD1, EFCAB7, EFR3B, EHHADH, EHMT2, EHMT2-AS1, EMILIN1, ENG, EPCIP-AS1, EPHB3, EPOR, EPPK1, ETV1, ETV5, EVI2A, EVI2B, FAM124B, FAM131B, FAM135B, FAM184B, FAM20C, MIMS2, FAM217B, FAM53B, FAM78A, FBXO16, FCGR1A, FCGR3A, FGD3, FGD4, FGD5, FGF9, FGL1, FN3K, FOS, FOXE1, FPR3, FRAT1, FRG2, FSD2, FUT7, FZD2, GABRA4, GABRG2, GAL3ST4, GALM, GALNT3, GAPT, GASK1A, GCNT1, GCOM1, GDNF-AS1, GDPD1, GDPGP1, GIMAP4, GIMAP6, GOLGA8O, GPA33, GPAT3, GPR34, GPR65, GPR82, GPRIN3, GPX8, GRAP2, GREB1, GSTM2, GVINP1, GYG2, HAND2, HAVCR2, HDAC5, HDHD3, HEXA-AS1, HEY2, HHEX, HMGB3P32, HMOX1, HNMT, HNRNPA1P27, HOXA1, HOXA3, HOXA7, HOXB7, HPCAL4, HPS3, HSD3B7, HSPA8P14, HTR1B, ID1, IDH1, IER5L, IGSF22, INA, INKA1, INKA2-AS1, INPP5D, IPCEF1, ITPKB, ITPR1-DT, JMJD1C-AS1, JPH4, KBTBD7, KCNE3, KCNF1, KCNG4, KCNIP1-OT1, KCNJ5-AS1, KCTD21-AS1, KHK, KIAA0513, KIF25, KIF3C, KIR3DX1, KIRREL1, KIRREL3, KLHDC8B, KLHL30, KLHL4, KLRC1, KLRC3, KLRC4-KLRK1, KLRK1, KRABD2, KRT12, KRT15, KRT16P2, KRT17P1, KRT17P3, KRT18P32, LBH, LCT-AS1, LDLRAP1, LGALS12, LGI2, LHX1-DT, LILRP1, LINC00398 (PMID 35811015)
- LINC00484, LINC00629, LINC00683, LINC00896, LINC00899, LINC00920, LINC00968, LINC00987, LINC01087, LINC01094, LINC01127, LINC01132, LINC01229, LINC01232, LINC01257, LINC01410, LINC01504, LINC01537, LINC01624, LINC01736, LINC01907, LINC02090, LINC02139, LINC02185, LINC02432, LINC02487, LINC02606, LINC02611, LINC02812, LINC02870, LINC02897, LINC02898, LINC02908, LINC02910, LINC02913, LINC03122, LINC-ADAIN, LINGO3, LMO1, LMX1B, LOXL4, LPAR5, LPCAT4, LPL, LPO, LRATD2, IRAG2, LRP1-AS, LRRC20, LRRC25, LRRC34, LRRC4, LRRC45, LRRC53, LRRC8C, LRRK2, LRRK2-DT, LY9, LYL1, MAF, MAN1C1, MANEA-DT, MANSC1, MAP2K4P1, MARCHF1, MBNL2, MBOAT1, MDFI, MERTK, MINDY2, MIR342, MIR4477B, MKNK1-AS1, MMRN2, MORC1, MPPED1, IRAG1, MSH2, MTUS1, MYBPH, MYOZ1, MYZAP, NAP1L3, NBPF17P, NCALD, NCK1-DT, NHERF1, NHLRC3, NHLRC4, NKX6-3, NLRC4, NLRP12, NMUR1, NOS2, NOVA2, NRROS, NT5C1A, NTSR1, OPRL1, OPRM1, OR2W3, OR4C6, OR52K1, OR6R1P, OSBPL7, OSGEPL1, P2RY1, P2RY12, P2RY14, PACSIN2, PAG1, PAK5, PALD1, PAQR4, PARD6A, PCDH1, PCDH18, PCDHB16, PCDHB17P, PCDHB8, PCDHGA3, PCDHGA4, PCDHGB6, PCM1, PCYOX1, PDE7B, PDK2, PDK4, PDLIM2, PEAK3, PELI3, PEX11A, PEX11G, PFKFB4, PGF, PGPEP1, PHACTR3, PIERCE2, PIP4P2, PKDCC, PKP3, PLA2G15, PLCXD2, PLEK2, PLEKHA2, PMFBP1, PPARGC1A, PPIAP46, PPP1R16B, PPP1R3G (PMID 35811015)
- PRAM1, PRIM1, PROC, PRR12, PRR34, PRR5L, PRR7, PSRC1, PSTPIP1, PTCHD3P3, PTPN22, PTPRO, PXMP4, PYCARD, PYCARD-AS1, PYHIN1, RAB11FIP4, RAB3D, RAB42, RANP4, RARG, RASA1, RASAL1, RASAL2-AS1, RASD2, RASSF7, RCOR2, RGCC, RGS14, RGS18, RGS4, RHOBTB1, RHOBTB2, RIMBP3, RIMBP3B, RIMBP3C, RIMKLA, RIMS3, RIN1, RIPOR3, RN7SKP276, RN7SL138P, RN7SL32P, RNF125, RNF157-AS1, RNF166, RNU6-403P, RNU6-63P, RNU6ATAC16P, RORA-AS1, RPGRIP1, RPL12P27, RPS7P12, RSPO1, RTKN, RTL3, RTN4R, RXRA, SASH3, SAXO2, SBK1, SBK3, SCAMP5, SCN4A, SEMA3G, SEPTIN7P9, SERPINF2, SESN1, SFXN3, SH2D3C, SH3TC1, SH3TC2, SH3TC2-DT, SHMT1, SHROOM2, SIGLEC18P, SIGLEC9, SIRPB2, SIT1, SLC16A14, SLC1A7, SLC25A20, SLC35F3, SLC45A3, SLC46A1, SLC46A2, SLC46A3, SLC67A1-AS, SLC6A11, SLC7A8, SLC9A7P1, SLCO2B1, SLCO4C1, SLFN12L, SMC2-DT, SMIM10, SNAI3, SNX18, SNX30, SOD2-OT1, SPATA12, SPECC1, SPECC1P1, SPN, SPNS2, SPRED1, SPTSSB, SRGAP3, ST3GAL5, ST3GAL5-AS1, ST8SIA5, STC2, STK38L, STYXL2, SUCNR1, SULT1B1, SUOX, SUSD3, SV2B, SYCE2, TBC1D10C, TBC1D29P, TBX6, TBXA2R, TCEAL8, TCF23, TENT5C, TESPA1, TET1, TFAP2E, TGFBR2, TGM3, THAP8, THEM6, THYN1, TIGD4, TIGIT, TK2, TMC4, TMC6, TMC7, TMC8, TMEM121B, TMEM150C, TMEM154, TMEM156, TMEM169, TMEM215, TMEM221, TMEM273 (PMID 35811015)
- TMEM86A, TMEM87B, TMEM92-AS1, TMPRSS11GP, TIPE3, TNFSF11, TOB1-AS1, TOX2, TRAC, TRAF3IP3, TRAJ1, TRAJ10, TRAJ14, TRAJ19, TRAJ6, TRDC, TRDN, TREML2, TRERF1, TRG-AS1, TRGV6, TRGV9, TRIM2, TRIM50, TRIM58, TRIM72, TRPC5OS, TSPAN14, TTC3P1, TTC7A, TUBA1A, LRRC74BNL, TUBA4A, TUBA8, TUBB4A, UBXN10, UMODL1-AS1, USP2, USP9Y, UVRAG-DT, VASH1, VIPR1, VN1R96P, VPS37D, VSIR, VWC2, WEE2-AS1, WHAMMP2, WIPF3, WNT5B, WNT6, WSCD2, XKRX, YPEL3, ZBTB16, ZCCHC24, ZFP36L1, ZFY-AS1, ZIC4, ZKSCAN3, ZKSCAN8P1, ZMYM3, ZNF114, ZNF280A, ZNF362, ZNF385B, ZNF395, ZNF439, ZNF491, ZNF516, ZNF516-DT, ZNF521, ZNF536, ZNF589, ZNF618, ZNF815P, ZNF890P, ZNF93, ZSCAN31 (PMID 35811015)
- ATP5F1B, ATP5IF1, ATP5PF, CARS2, CAT, COX6A2, COX7A2L, ETFA, ETFB, ETFDH, FDX1, FDXR, IL1RAP, ISCU, KGD4, LARS2, MRPL19, MRPL34, MRPL37, MRPL41, MRPL46, MRPL49, MRPS24, MRPS26, NDUFA3, NDUFV1, RARS2, SCO1, SDHA, SDHB, SOD1, SURF1, TACO1, TNFSF4, UQCR10, UQCR11, UQCRC2, UQCRFS1, VARS2 (PMID 31059760)
- ADGRG1, CACNA2D3, CD160, CD86, CDKN1C, CPVL, FGFBP2, GZMA, GZMH, GZMK, ITGA4, KLRB1, KLRF1, KLRG1, LGALS2, MYBL1, SPON2 (PMID 18192897)
- CD5, HK2, MMP7, TCF7 (PMID 21540303)
- ANXA5, CCL3, CCL4 (PMID 22777745)
- BCL6, IL10, TGFB1 (PMID 25725100)
- CCL26, CXCR1, IL5 (PMID 19428942)
- CLEC7A, TLR2, TLR4 (PMID 21329777)
- LDHA, PDK1, SLC2A1 (PMID 38433477)
- ADORA2B, ADORA3 (PMID 20067761)
- CCR1, CXCR2 (PMID 26111115)
- CDH5, CTH (PMID 29128401)
- CES1, CES2 (PMID 21237253)
- CYP27B1, CYP2R1 (PMID 38588969)
- MIR590, UBE2I (PMID 33677747)
- ABCG2 (PMID 38423481)
- ADM (PMID 20682585)
- ARG1 (PMID 32917723)
- BAMBI (PMID 30097701)
- CDH1 (PMID 25069516)
- CDH11 (PMID 35953652)
- CRLS1 (PMID 20652826)
- CYP2A13 (PMID 23884085)
- DKK3 (PMID 38945840)
- FSHR (PMID 36774801)
- GPR173 (PMID 32017913)
- IL1A (PMID 28964808)
- IL4 (PMID 37664926)
- LTC4S (PMID 12574384)
- MIR17 (PMID 37483096)
- MIR335 (PMID 36052886)
- MTOR (PMID 34978009)
- OCLN (PMID 39529574)
- PPARG (PMID 12604364)
- PTGS1 (PMID 24211328)
- RELA (PMID 38229325)
- SIGIRR (PMID 19948160)
- SIRT1 (PMID 20844277)
- SLC10A1 (PMID 15205115)
- SLC40A1 (PMID 21303654)
- SNHG14 (PMID 34529319)
- SULT1E1 (PMID 31217279)

Lipopolysaccharides results in increased expression of protein:
- ADAR, DTX3L, EIF2AK2, GBP1, HELZ2, HLA-A, HLA-B, HLA-C, IFI16, IFI35, IRF9, ISG15, LAP3, LGALS3BP, OGFR, PLSCR1, PML, PNPT1, SAMHD1, SP100, STAT2, TAP2, TAPBP, TRIM25 (PMID 30501627)
- CXCL8, IL10, IL1B, IL1RN, IL6, TNF, TNFRSF1A, TNFRSF1B (PMID 10072544)
- ATF4, BID, CAPN1, CAPN2, CASP3, HSPA5 (PMID 19675143)
- HMGB1, LBP, MB, MIF, NAMPT, RETN (PMID 20699433)
- ADAMTS5, HES1, HEY1, JAG1, NOTCH1 (PMID 35385713)
- AGER, MMP2, MMP9, MPO, PTGES (PMID 17038636)
- ACTA2, TIMP1, TNFRSF25, XIAP (PMID 31935363)
- BCL2, CAT, CYCS, SOD2 (PMID 20166893)
- CD40, CD80, CD83, CD86 (PMID 11884429)
- CXCL10, IL13, IL2, IL4 (PMID 19020770)
- HMGCR, LDLR, SCAP, SREBF1 (PMID 33677747)
- ACSL4, GPX4, TFRC (PMID 37702107)
- ATF6, CASP12, DDIT3 (PMID 28245985)
- CASP7, CASP8, CASP9 (PMID 21844306)
- CD274, METTL14, METTL3 (PMID 35438468)
- CXCL9, IL15, IL7 (PMID 27568862)
- IL1A, NOS2, PTGS2 (PMID 10866999)
- MMP1, MMP13, MMP3 (PMID 17303203)
- AHR, CYP1A1 (PMID 24302727)
- ATF3, GPX1 (PMID 40010574)
- CCL11, CCL5 (PMID 15460210)
- CCL4, PF4 (PMID 15788441)
- CCR1, CXCR2 (PMID 26111115)
- CD14, TLR2 (PMID 12176910)
- CD163, MRC1 (PMID 26918785)
- CDKN2A, TP53 (PMID 32329368)
- CRP, F3 (PMID 15824212)
- CSF2, CXCL2 (PMID 18684396)
- CYBB, NOS1 (PMID 17855475)
- ERN1, SIRT1 (PMID 30918470)
- GLI1, VIM (PMID 25069516)
- HIF1A, VEGFA (PMID 19744167)
- IKBKB, NFKB1 (PMID 21877189)
- NLRP3, TET2 (PMID 29567563)
- NOX1, NOX4 (PMID 24835767)
- RNF31, TNFAIP3 (PMID 34416243)
- WNT3A, WNT5A (PMID 32048402)
- ADORA2A (PMID 16387843)
- AGT (PMID 26862037)
- APCS (PMID 9205823)
- AQP1 (PMID 24028651)
- ARHGEF2 (PMID 22226621)
- BAG3 (PMID 22020323)
- BAX (PMID 11805214)
- BIRC3 (PMID 15454145)
- CASP1 (PMID 30698909)
- CCL2 (PMID 11336536)
- CCL3 (PMID 12818968)
- CD74A (PMID 35781746)
- CNR2 (PMID 22442067)
- CSF2RA (PMID 25725100)
- CSF3 (PMID 24707119)
- CTNNB1 (PMID 11739494)
- CYP24A1 (PMID 38588969)
- DEFB4A (PMID 15893496)
- DEFB4A (PMID 19819163)
- FGF7 (PMID 11842940)
- FN1 (PMID 34152691)
- GPR55 (PMID 35608548)
- HAVCR1 (PMID 28433809)
- HDAC5 (PMID 36075570)
- HIPK1 (PMID 36052886)
- HRH1 (PMID 21255012)
- HSD17B7 (PMID 27663891)
- ICAM1 (PMID 12538815)
- IFNB1 (PMID 32244040)
- IFNG (PMID 10569698)
- IL12B (PMID 15914193)
- IL18 (PMID 16100009)
- IRAK4 (PMID 28964808)
- IRF1 (PMID 11739238)
- ITGAM (PMID 12734376)
- KEAP1 (PMID 38692452)
- MAPK15 (PMID 36425765)
- MUC5AC (PMID 21419012)
- MYD88 (PMID 32017913)
- NFE2L2 (PMID 17959236)
- NFKBIA (PMID 21078380)
- OGT (PMID 38437956)
- OLR1 (PMID 22124178)
- PDCD4 (PMID 39358233)
- PLA2G2A (PMID 15964894)
- PPBP (PMID 15316029)
- PYCARD (PMID 34791735)
- REG3A (PMID 37209277)
- RELA (PMID 10328874)
- RELB (PMID 36849798)
- SELE (PMID 27454768)
- SERPINB2 (PMID 18289624)
- SERPINB9 (PMID 12177049)
- SERPINE1 (PMID 9102164)
- SLCO2B1 (PMID 38423481)
- STAT1 (PMID 23724058)
- STS (PMID 31217279)
- SYP (PMID 21161674)
- TGFB1 (PMID 11344824)
- TLR4 (PMID 16443229)
- TRAF6 (PMID 36350155)
- TRPM7 (PMID 37483096)
- USP18 (PMID 33930521)
- VCAM1 (PMID 12615669)
- ZC3H12A (PMID 22196138)

Lipopolysaccharides affects the expression of mRNA:
- ABCG2, ACKR3, ADAMTS1, AIM2, AREG, CAT, CCN1, CCNA2, CCNL2, CDC6, CDK1, CENPU, CSF2, CYP7B1, DKK2, DTL, EIF2AK2, ENC1, FN1, GADD45A, HERC5, HOPX, IFI44, IFIH1, IFIT1, IFIT3, IFIT5, IL36G, IL6, MAD2L1, MSR1, MT1E, MT1F, MX1, MX2, NAV3, NCAPG, NUSAP1, OAS1, PBK, PDE4B, PLAU, PPBP, PRP4K, RFC3, RIGI, RRM2, RTP4, SAMD9, SERPINA1, SERPINB4, SERPINE1, SNAP25, SOD1, STAT1, TGFBI, TOP2A, TRIM22, TYMS, ZC3HAV1 (PMID 28070326)
- TNF (PMID 26481333)

Lipopolysaccharides results in increased secretion of protein:
- CCL11, CCL22, CCL7, CSF3, CX3CL1, EGF, FLT3LG, IFNA2, IL12A, IL15, IL7, IL9, PDGFA, PDGFB, TGFA (PMID 32800949)
- CCL3, CCL4, CCL5, IFNG, IL18 (PMID 15289356)
- CRP, HSPA1A (PMID 19675143)
- CXCL1, CXCL10 (PMID 21913898)
- CXCL9, IL23A (PMID 22127699)
- ELANE, LTF (PMID 11302825)
- FGF2, VEGFA (PMID 24431307)
- FN1, SERPINE1 (PMID 16320596)
- IL1B, TNF (PMID 10772282)
- CCL2 (PMID 17618502)
- CSF2 (PMID 15191912)
- CXCL8 (PMID 12070353)
- F3 (PMID 17513194)
- HAMP (PMID 24038040)
- HMGB1 (PMID 22178603)
- ICAM1 (PMID 21933601)
- IL10 (PMID 12115622)
- IL12B (PMID 11369638)
- IL13 (PMID 28065790)
- IL1A (PMID 20005085)
- IL1RN (PMID 17377406)
- IL2 (PMID 32679256)
- IL33 (PMID 29673796)
- IL4 (PMID 20049214)
- IL6 (PMID 11851725)
- MMP1 (PMID 18625914)
- MMP9 (PMID 21075133)
- MUC5AC (PMID 21414310)
- SPP1 (PMID 25216247)
- TGFB1 (PMID 34740670)
- TGFBI (PMID 26084452)
- TSLP (PMID 28711657)

Lipopolysaccharides results in decreased expression of protein:
- CD14, CD40, CD80 (PMID 18390722)
- CDH5, CTNNB1, SPHK1 (PMID 36243145)
- ABCB11, ABCC2 (PMID 15205115)
- CES1, CES2 (PMID 21237253)
- COL2A1, ITCH (PMID 35385713)
- CXCR1, CXCR2 (PMID 10950785)
- CYP27B1, CYP2R1 (PMID 38588969)
- GPX4, NQO1 (PMID 36135333)
- HMOX1, NFE2L2 (PMID 26497626)
- OCLN, TJP1 (PMID 35774596)
- PRKD1, PRKD3 (PMID 37182445)
- ABCG2 (PMID 38423481)
- BCL2 (PMID 11805214)
- CCND1 (PMID 32329368)
- CDH1 (PMID 25069516)
- CTH (PMID 29128401)
- CTNND1 (PMID 20172018)
- CYP2A13 (PMID 23884085)
- ERRFI1 (PMID 32583487)
- FKBP5 (PMID 21034739)
- FTH1 (PMID 37702107)
- GPR173 (PMID 32017913)
- IL10 (PMID 17185614)
- NFKBIA (PMID 22003094)
- PCNA (PMID 37483096)
- RELA (PMID 38229325)
- SELL (PMID 12734376)
- SIGIRR (PMID 19948160)
- SIRT1 (PMID 35331853)
- TLR4 (PMID 12176910)
- TXN (PMID 17959236)
- UBE2I (PMID 33677747)

Lipopolysaccharides results in increased phosphorylation of protein:
- MAP2K1, MAP2K2, MYL2, RELA (PMID 19010997)
- EIF2AK3, HSPB1, RPS6 (PMID 19675143)
- JUN, MAPK14, MAPK9 (PMID 21911040)
- MAPK11, MAPK12, MAPK13 (PMID 40010574)
- CHUK, IKBKB (PMID 18789402)
- EIF2AK2, EIF2S1 (PMID 30794626)
- MAPK1, MAPK3 (PMID 16890772)
- MTOR, PDPK1 (PMID 22003094)
- NCF1, PRKCZ (PMID 20920494)
- AKT1 (PMID 21078380)
- CASP1 (PMID 30842373)
- CREB1 (PMID 30269738)
- FOS (PMID 24967690)
- IRAK1 (PMID 17053167)
- JAK2 (PMID 37209277)
- MAP2K4 (PMID 21112663)
- MAP3K11 (PMID 17698565)
- MAPK8 (PMID 20307528)
- MAPKAPK2 (PMID 29925859)
- MYL9 (PMID 15863634)
- NFKB1 (PMID 24035785)
- NFKBIA (PMID 15529353)
- NLRP3 (PMID 37182445)
- STAT1 (PMID 30769049)
- STAT3 (PMID 32583487)

Lipopolysaccharides results in increased activity of protein:
- CASP6, CASP9 (PMID 20848084)
- HRAS, RAC1 (PMID 18625914)
- NFKB1, RELA (PMID 10531305)
- PTGES2, PTGS2 (PMID 19934399)
- CASP3 (PMID 21844306)
- CHUK (PMID 11739238)
- DIO2 (PMID 16728495)
- F3 (PMID 17141290)
- IKBKG (PMID 17053167)
- MMP9 (PMID 22102721)
- NOS2 (PMID 25448682)
- PDE4A (PMID 21913898)
- RELB (PMID 36849798)
- SOD2 (PMID 10653605)
- STAT3 (PMID 21586572)
- TLR4 (PMID 10835634)
- TNFAIP3 (PMID 15451058)

Lipopolysaccharides results in increased expression of:
- CXCL8, DEFB4A, HMOX1, SIRT1 (PMID 22000456)
- F3 (PMID 11858183)
- IL10 (PMID 20056579)
- ITGAM (PMID 18639531)
- MIR146A (PMID 32392329)
- MIR155 (PMID 38433477)
- MIR155HG (PMID 35438468)
- PTGS2 (PMID 16894405)
- TNF (PMID 9298541)

Lipopolysaccharides affects the expression of protein:
- CD80, CD86, IL10, IL1B, IL23A, IL6, TNF (PMID 24749687)
- ICAM1 (PMID 30842373)

Lipopolysaccharides results in increased cleavage of protein:
- ATF6 (PMID 19675143)
- CASP1 (PMID 26431797)
- CASP3 (PMID 17929310)
- CASP9 (PMID 32048402)
- GSDMD (PMID 34791735)
- IL1B (PMID 28964808)
- MERTK (PMID 17047157)

Lipopolysaccharides affects the localization of protein:
- NFKB1, RELA (PMID 11336536)
- JUN (PMID 19712733)
- NCF1 (PMID 20920494)
- NFE2L2 (PMID 38692452)
- RELB (PMID 15652234)
- TSPO (PMID 33205494)

Lipopolysaccharides results in decreased phosphorylation of protein:
- AKT1, MTOR (PMID 28245985)
- JAK1, STAT3 (PMID 32329368)
- CREB1 (PMID 39358233)
- PRKAA1 (PMID 35331853)

Lipopolysaccharides results in increased localization of protein:
- HRAS, RAC1 (PMID 18625914)
- HIF1A (PMID 22087807)
- JUN (PMID 21112663)
- NFKB1 (PMID 18507870)
- RELA (PMID 11739238)

Lipopolysaccharides results in decreased expression of:
- MIR181C (PMID 39358233)
- MIR98 (PMID 38945840)
- NORAD (PMID 38433477)
- SELL (PMID 18639531)
- SIRT1 (PMID 23363613)

Lipopolysaccharides results in decreased activity of protein:
- CAT (PMID 11344824)
- MAPK14 (PMID 14997032)
- RHOA (PMID 18625914)
- TLR4 (PMID 25053413)

Lipopolysaccharides results in increased expression of mRNA alternative form:
- FANCA, HIPK3, TLK1, ZNF644 (PMID 36052886)

Lipopolysaccharides results in decreased secretion of protein:
- IL10, IL4 (PMID 37664926)
- CCL2 (PMID 28065790)

Lipopolysaccharides results in increased degradation of protein:
- IRAK1 (PMID 17053167)
- NFKBIA (PMID 11527995)
- NFKBIB (PMID 16890772)

Lipopolysaccharides binds to protein:
- LBP (PMID 19540866)
- LY96 (PMID 28063877)
- TLR4 (PMID 22180778)

Lipopolysaccharides results in increased expression of protein alternative form:
- AGT (PMID 26862037)
- XBP1 (PMID 28245985)

Lipopolysaccharides results in increased expression of protein modified form:
- CAV1 (PMID 26357463)
- MAPK1 (PMID 18209571)

Lipopolysaccharides affects the secretion of protein:
- CCL2 (PMID 15196211)
- IL2 (PMID 17377406)

Lipopolysaccharides results in increased prenylation of protein:
- HRAS, RAC1 (PMID 18625914)

Lipopolysaccharides results in increased secretion of protein modified form:
- CASP1 (PMID 28484691)

Lipopolysaccharides results in decreased susceptibility to protein:
- CSF1 (PMID 8193360)

Lipopolysaccharides results in increased secretion of mRNA:
- HMGB1 (PMID 34755645)

Lipopolysaccharides results in increased ubiquitination of protein:
- IRAK1 (PMID 30769083)

Lipopolysaccharides results in increased secretion of protein alternative form:
- ITGAV (PMID 27887929)

Lipopolysaccharides results in increased activity of:
- RHOA (PMID 22226621)

Lipopolysaccharides affects the ubiquitination of protein:
- TRAF6 (PMID 21127049)

Lipopolysaccharides results in increased expression of protein polymorphism:
- VEGFA (PMID 16385345)

Interactions in context:
- [S-(1,2-dichlorovinyl)cysteine affects the susceptibility to Lipopolysaccharides] which results in increased expression of A4GALT mRNA (PMID 35811015)
- [NAT10 protein affects the susceptibility to Lipopolysaccharides] which affects the expression of AAGAB mRNA (PMID 35877022)
- [NAT10 protein affects the susceptibility to Lipopolysaccharides] which affects the expression of AARS1 mRNA (PMID 35877022)
- [Acetaminophen co-treated with Lipopolysaccharides] results in decreased expression of AARS2 mRNA (PMID 31059760)
- [S-(1,2-dichlorovinyl)cysteine affects the susceptibility to Lipopolysaccharides] which results in increased expression of AATBC mRNA (PMID 35811015)
- [S-(1,2-dichlorovinyl)cysteine co-treated with Lipopolysaccharides] results in decreased expression of AATBC mRNA (PMID 35811015)
- [S-(1,2-dichlorovinyl)cysteine affects the susceptibility to Lipopolysaccharides] which results in increased expression of AATK mRNA (PMID 35811015)
- [S-(1,2-dichlorovinyl)cysteine co-treated with Lipopolysaccharides] results in decreased expression of AATK mRNA (PMID 35811015)
- Lipopolysaccharides inhibits the reaction [Rosuvastatin Calcium results in decreased expression of ABCA1 mRNA] (PMID 18192897)
- [S-(1,2-dichlorovinyl)cysteine affects the susceptibility to Lipopolysaccharides] which results in increased expression of ABCA1 mRNA (PMID 35811015)
- [S-(1,2-dichlorovinyl)cysteine co-treated with Lipopolysaccharides] results in increased expression of ABCA1 mRNA (PMID 35811015)
- [S-(1,2-dichlorovinyl)cysteine affects the susceptibility to Lipopolysaccharides] which results in increased expression of ABCA12 mRNA (PMID 35811015)
- [S-(1,2-dichlorovinyl)cysteine co-treated with Lipopolysaccharides] results in increased expression of ABCA12 mRNA (PMID 35811015)
- [S-(1,2-dichlorovinyl)cysteine affects the susceptibility to Lipopolysaccharides] which results in increased expression of ABCA13 mRNA (PMID 35811015)
- [Lipopolysaccharides co-treated with Resveratrol] results in decreased expression of ABCB1 mRNA (PMID 26667767)
